Pathway: UMP biosynthesis via de novo pathway
Organism: Vibrio cholerae serotype O1 (strain M66-2)

Class: Pyrimidine metabolism

Sub-pathway: orotate from (S)-dihydroorotate (quinone route)
Step 1 of 1: Dihydroorotate dehydrogenase (quinone), gene pyrD (VCM66_1434), UniProt C3LMH4, EC 1.3.5.2
  (S)-dihydroorotate + a quinone = orotate + a quinol [RHEA:30187]
  Cofactors: FMN
  Location: Cell membrane; Peripheral membrane protein
  Function: Catalyzes the conversion of dihydroorotate to orotate with quinone as electron acceptor.
  Evidence for the pathway: by sequence model

Sub-pathway: UMP from orotate
Step 2 of 2: Orotidine 5'-phosphate decarboxylase, gene pyrF (VCM66_1835), UniProt C3LNL5, EC 4.1.1.23
  orotidine 5'-phosphate + H(+) = UMP + CO2 [RHEA:11596]
  Function: Catalyzes the decarboxylation of orotidine 5'-monophosphate (OMP) to uridine 5'-monophosphate (UMP).
  Evidence for the pathway: by sequence model
